Glucosinolate biosynthesis from branched-chain amino acid
Organism: Arabidopsis thaliana. WikiPathways WP4599.
Classified as: classic metabolic pathway

This pathway describes the glucosinolate derived from branched-chain amino acid (Val, Leu, Ile) in Arabidopsis thaliana. This is based on the KEGG pathway.

Some pathway entities are unknown and being investigated, these are denoted as "Catalyst" and "Metabolite" for now.

How the pathway is wired (the order is not curated; it follows the arrows of the diagram):
1. Valine, leucine and isoleucine biosynthesis -> 2-Oxo-3-methyl-butanoic acid (dashed line)
2. Valine, leucine and isoleucine biosynthesis -> 2-Oxo-4-methyl-pentanoic acid (dashed line)
3. Valine, leucine and isoleucine biosynthesis -> 2-Oxo-3-methyl-pentanoic acid (dashed line)
4. 2-Oxo-3-methyl-butanoic acid <=> L-Valine (catalysed by Catalyst)
5. L-Valine => (E)-2-Methylpropanal oxime (catalysed by CYP79D2)
6. (E)-2-Methylpropanal oxime => Metabolite (catalysed by Catalyst)
7. Metabolite => Metabolite (catalysed by Catalyst)
8. Metabolite => 1-Methylethyl glucosinolate (catalysed by Catalyst)
9. 2-Oxo-4-methyl-pentanoic acid <=> L-leucine (catalysed by Catalyst)
10. L-leucine => 3-Methylbutyraldehyde oxime (catalysed by Catalyst)
11. 3-Methylbutyraldehyde oxime => Metabolite (catalysed by Catalyst)
12. Metabolite => 2-Methylpropyl glucosinolate (catalysed by Catalyst)
13. 2-Oxo-3-methyl-pentanoic acid <=> L-isoleucine (catalysed by Catalyst)
14. L-isoleucine => (E)-2-Methylbutanal oxime (catalysed by CYP79D4)
15. (E)-2-Methylbutanal oxime => Metabolite (catalysed by Catalyst)
16. Metabolite => 1-Methylpropyl glucosinolate (catalysed by Catalyst)

Members (4): CYP79D2, CYP79D4, CYP79D1, CYP79D3

Compounds: L-Valine, (E)-2-Methylpropanal oxime, Metabolite, 2-Oxo-3-methyl-butanoic acid, 2-Oxo-4-methyl-pentanoic acid, 2-Oxo-3-methyl-pentanoic acid, L-leucine, L-isoleucine, 1-Methylethyl glucosinolate, 3-Methylbutyraldehyde oxime, 2-Methylpropyl glucosinolate, (E)-2-Methylbutanal oxime, 1-Methylpropyl glucosinolate

References:
- Wittstock U et al. (2010) Glucosinolate breakdown in Arabidopsis: mechanism, regulation and biological significance. Arabidopsis Book. PMID 22303260